2,4-dihydroxy-3-methyl-6-(2-oxoundecyl)benzaldehyde biosynthetic gene cluster (FunBGCs FBGC00210)

Organism: Aspergillus nidulans FGSC A4
Core enzymes: NR-PKS

Genes, in cluster order
- pkiA (ANIA_03386; CBF82812.1): polyketide synthase PkiA
- ANIA_03385 (CBF82814.1): transcription factor ANIA_03385
- ANIA_03384 (CBF82815.1): acetyltransferase ANIA_03384
- ANIA_03383 (CBF82817.1): major facilitator superfamily transporter ANIA_03383
- ANIA_03382 (CBF82819.1): FAD-dependent monooxygenase ANIA_03382
- pkiC (ANIA_03381; CBF82821.1): fatty acid synthase subunit beta PkiC
- pkiB (ANIA_03380; CBF82822.1): fatty acid synthase subunit alpha PkiB

References: PMID 22510154, doi:10.1021/ja3016395